Organism: Aliivibrio fischeri (strain MJ11) (Vibrio fischeri)

Sub-pathway: NAD(+) from deamido-NAD(+) (ammonia route)
Step 1 of 1: NH(3)-dependent NAD(+) synthetase, gene nadE (VFMJ11_A0612), UniProt B5ETZ2, EC 6.3.1.5
  deamido-NAD(+) + NH4(+) + ATP = AMP + diphosphate + NAD(+) + H(+) [RHEA:21188]
  Function: Catalyzes the ATP-dependent amidation of deamido-NAD to form NAD. Uses ammonia as a nitrogen source.
  Evidence for the pathway: by sequence model

Pathway: NAD(+) biosynthesis (cofactor biosynthesis) in Aliivibrio fischeri (strain MJ11) (Vibrio fischeri).
